GRHPR (Homo sapiens): relations recorded in Comparative Toxicogenomics Database
Gene-to-gene relations here were derived automatically, often by joining two papers through a shared chemical. They need not mean that one gene acts on the other.

GRHPR has its expression controlled by FGF2 [PMID 37664457].
GRHPR is affected by 2-amino-14,16-dimethyloctadecan-3-ol [PMID 32044396]; 4,4'-sulfonyldiphenol [PMID 34186270]; Aflatoxin B2 alpha [PMID 30157460]; Bisphenol B [PMID 34186270]; Vitamin E [PMID 19244175]; aflatoxin B1 [PMID 20106945]; all-trans-retinoic acid [PMID 33167477]; benzo[a]pyrene [PMID 32234424]; benzo[a]pyrene diol epoxide I [PMID 19150397]; bisphenol A [PMID 25181051, 30816183, 30903817, 32528016, 33670352, 34947998 and 1 more]; bisphenol F [PMID 34186270]; cadmium atom [PMID 23369406]; cadmium dichloride [PMID 21457566]; caffeine [PMID 35688186]; copper(II) sulfate [PMID 19549813]; cyclosporin A [PMID 20106945, 23830897]; ivermectin [PMID 32959892]; lead(0) [PMID 19921347]; methapyrilene [PMID 30157460]; methyl methanesulfonate [PMID 23649840]; paracetamol [PMID 29067470].